Pathway: urea degradation
Organism: Synechococcus sp. (strain JA-3-3Ab) (Cyanobacteria bacterium Yellowstone A-Prime)

Class: Nitrogen metabolism

Sub-pathway: CO(2) and NH(3) from urea (urease route)
Step 1 of 1: Urease subunit alpha, gene ureC (CYA_0603), UniProt Q2JWP0, EC 3.5.1.5
  urea + 2 H2O + H(+) = hydrogencarbonate + 2 NH4(+) [RHEA:20557]
  Cofactors: Ni cation
  Location: Cytoplasm
  Evidence for the pathway: by sequence model
